One subsystem of iEC1349_Crooks, a genome-scale metabolic model of Escherichia coli ATCC 8739: 9 reactions and 8 genes.
The model file names no subsystems; reactions are grouped by the subsystem or pathway that their identifiers have in BiGG, VMH, KEGG or MetaCyc, so a group may be only a fragment of its pathway.

1. Aminoacetone:oxygen oxidoreductase(deaminating)(flavin-containing), EC 1.4.3.4, 1.4.3.21, 1.4.3.6
   Aminoacetone + H2O + O2 -> Hydrogen peroxide + Methylglyoxal + Ammonium  (cytosol)
   Rhea 28187, 28189; KEGG R02529; MetaNetX MNXR95149

2. Aldose reductase (methylglyoxal), EC 1.1.1.-
   H+ + Methylglyoxal + NADPH -> Acetol cytosol + NADP+  (cytosol)
   Genes: ECOLC_RS03630 or ECOLC_RS18565 or ECOLC_RS09955 or ECOLC_RS03685
   Rhea 27986, 27988; KEGG R02528; MetaNetX MNXR95788

3. Glyoxalase III, EC 4.2.1.130
   H2O + Methylglyoxal -> H+ + D-Lactate  (cytosol)
   Rhea 27757, 27755; KEGG R09796; MetaNetX MNXR100354

4. L-Lactaldehyde:NADP+ 1-oxidoreductase, EC 1.1.1.283, 1.2.1.49
   H+ + Methylglyoxal + NADPH -> L-Lactaldehyde + NADP+  (cytosol)
   Rhea 21750, 21749; KEGG R02260; MetaNetX MNXR101010

5. D-Lactaldehyde:NAD+ 1-oxidoreductase, EC 1.1.1.79, 1.1.1.78
   H+ + Methylglyoxal + NADH -> D-Lactaldehyde + NAD+  (cytosol)
   Genes: gldA
   Rhea 24531, 24529; KEGG R02527; MetaNetX MNXR101008

6. Lacaldehyde reductase (R-propane-1,2-diol forming), EC 1.1.1.77
   H+ + D-Lactaldehyde + NADH <-> (R)-Propane-1,2-diol + NAD+  (cytosol)
   Rhea 23872, 23874; KEGG R03080; MetaNetX MNXR95713

7. Lactoylglutathione lyase, EC 4.4.1.5
   Reduced glutathione + Methylglyoxal -> (R)-S-Lactoylglutathione  (cytosol)
   Genes: ECOLC_RS10635
   Rhea 19071, 19072; KEGG R02530; MetaNetX MNXR100355

8. Hydroxyacylglutathione hydrolase, EC 3.1.2.6
   H2O + (R)-S-Lactoylglutathione -> Reduced glutathione + H+ + D-Lactate  (cytosol)
   Genes: ECOLC_RS18540
   Rhea 25246, 25247; KEGG R01736; MetaNetX MNXR100353

9. Methylglyoxal synthase, EC 4.2.3.3
   Dihydroxyacetone phosphate -> Methylglyoxal + Phosphate  (cytosol)
   Genes: ECOLC_RS14155
   Rhea 17939, 17938; KEGG R01016; MetaNetX MNXR101551

Subsystem: Methylglyoxal Metabolism